Plant Acyl-CoA-Binding Proteins—Their Lipid and Protein Interactors in Abiotic and Biotic Stresses
Plant Acyl-CoA-Binding Proteins—Their Lipid and Protein Interactors in Abiotic and Biotic Stresses. Sze-Han Lai, et al. Cells. 2021 May;10(5):1064. PMC8146436, F2

Biotic stress-related signalling pathways associated with acyl-CoA-binding proteins (ACBPs) in plants. Upon pathogen infection, the overexpression of Class III AtACBP3 in transgenic Arabidopsis thaliana led to constitutive activation of pathogenesis-related (PR) genes including PR1, PR2 and PR5, elevated H2O2 production and eventually cell death []. AtACBP3 plays a distinct role in the plant defence response against necrotrophic and biotrophic pathogens as transgenic Arabidopsis AtACBP3-overexpressors (OEs) were protected against the biotrophic pathogen (Pseudomonas syringae pv tomato DC3000) but not the necrotrophic pathogen (Botrytis cinerea) []. In wild-type Arabidopsis, the expression of Class IV AtACBP4 and AtEBP encoding a protein interactor of AtACBP4 were reported to be induced by B. cinerea infection, and ethylene precursor 1-aminocyclopropane-1-carboxylic acid (ACC) and methyl jasmonate (MeJA) treatments, suggesting that AtACBP4 and AtEBP are mediated by ethylene and/or JA signalling []. Rice Class III OsACBP5 protects transgenic Arabidopsis and rice plants against hemibiotrophs and biotrophs via NPR1-dependent SA signalling, and necrotrophs by JA signalling [,]. The OsACBP5 5′-flanking region contains W-boxes which were verified in pathogen-responsiveness of OsACBP5 []. Proteomic studies showed that eleven biotic stress-related proteins were upregulated by Rhizoctonia solani infection in transgenic Arabidopsis OsACBP5-OEs []. Grape Class III VvACBP conferred resistance to P. syringae and Colletotrichum higginsianum in transgenic Arabidopsis, possibly through the NPR1-mediated pathway following induction of PDF1.2, the gene encoding plant defensin []. Orange boxes represent the named ACBPs involved in the pathogen response. White boxes indicate the molecular events that occur along the signalling pathway. Black arrows denote the flow of signalling events. ACBP, acyl-CoA-binding protein; EBP, ETHYLENE-RESPONSIVE BINDING PROTEIN; JA, jasmonic acid; NPR1, NONEXPRESSOR OF PR-1; PR, pathogenesis-related; SA, salicylic acid.
